Caption: Biosynthetic pathway of lignins in Isatis indigotica (PAL, phenylalanine ammonia-lyase; C4H, cinnamic acid 4-hydroxylase; 4CL, 4-coumarate coenzyme A ligase; C3H, coumarate 3-hydroxylase; CCoAOMT, caffeoyl CoA O-methyltransferase; CCR, cinnamoyl-CoA reductase; F5H, ferulate 5-hydroxylase; COMT 1, caffeic acid O-methyltransferase; CAD, cinnamyl alcohol dehydrogenase; DIR, dirigent protein; PLR, pinoresinol reductase).
Paper: AP2/ERF Transcription Factor, Ii049, Positively Regulates Lignan Biosynthesis in Isatis indigotica through Activating Salicylic Acid Signaling and Lignan/Lignin Pathway Genes. Ruifang Ma, et al. Front Plant Sci. 2017;8:1361. PMC5543283, F1
Pathway figure: AP2/ERF Transcription Factor, Ii049, Positively Regulates Lignan Biosynthesis in Isatis indigotica through Activating Salicylic Acid Signaling and Lignan/Lignin Pathway Genes
